CAZyme families acting on arabinogalactan
=========================================

Family to substrate map curated by dbCAN from CAZy.

GH172: alpha-D-Fructofuranosidase (EC 3.2.1.-); acts on arabinan
GH182: beta-D-galactofuranosidase (EC 3.2.1.146); acts on beta-galactan
GH183: endo-alpha-1,5-D-arabinofuranosidase (EC 3.2.1.-); acts on arabinan
GH115: alpha-(4-O-methyl)-glucuronidase (EC 3.2.1.-)
GH127: beta-L-arabinofuranosidase (EC 3.2.1.185); acts on arabinogalactan proteins
GH154: beta-1,6-D-glucuronidase (EC 3.2.1.-); acts on arabinogalactan proteins
GH154: beta-glucuronidase (EC 3.2.1.-); acts on arabinogalactan proteins
GH16: endo-beta-1,3-galactanase (EC 3.2.1.181); acts on arabinogalactan proteins
GH27: beta-L-arabinopyranosidase (EC 3.2.1.88)
GH30: endo-beta-1,6-galactanase (EC 3.2.1.164); acts on arabinogalactan proteins
GH42: beta-galactosidase (EC 3.2.1.23); acts on beta-1,6/1,3-galactoside (arabinogalactan)
GH43: exo-beta-1,3-galactanase (EC 3.2.1.145); acts on beta-1,3-galactan, arabinogalactan
GH5: beta-D-galactofuranosidase (EC 3.2.1.146); acts on arabinogalactan (bacteria)
GH5: endo-beta-1,6-galactanase (EC 3.2.1.164)
GH53: endo-beta-1,4-galactanase (EC 3.2.1.89)
GH79: beta-4-O-methyl-glucuronidase (EC 3.2.1.-); acts on arabinogalactan protein
GH79: beta-glucuronidase (EC 3.2.1.31); acts on arabinogalactan protein
PL42: L-rhamnose-alpha-1,4-D-glucuronate lyase (EC 4.2.2.28)
GH147: arabinogalactan endo-b-1,4-galactosidase (EC 3.2.1.89); acts on galactan
GH1: a-L-arabinopyranosidase (EC 3.2.1.-)
GH30: arabinogalactan exo-b-1,6-galactobiosidase (EC 3.2.1.-)
GH39: arabinogalactan a-1,3-(galactosyl)-arabinofuranosidase (EC 3.2.1.215)
GH39: arabinogalactan a-1,3-(arabinosyl)-L-arabinofuranosidase (EC 3.2.1.-)